Reaction: S-adenosyl-L-homocysteine + isopimpinellin = S-adenosyl-L-methionine + 8-hydroxybergapten
Not balanced or not checked.
Compounds:
- S-adenosyl-L-homocysteine (MNXM1102167; chebi:57856), C14H20N6O5S, charge 0, SMILES NC1=NC=NC2=C1N=CN2[C@@H]1O[C@H](CSCC[C@H]([NH3+])C(=O)[O-])[C@@H](O)[C@H]1O
- isopimpinellin (MNXM5796; chebi:28853), C13H10O5, charge 0, SMILES COC1=C2C=COC2=C(OC)C2=C1C=CC(=O)O2
- S-adenosyl-L-methionine (MNXM1363767; chebi:59789), C15H23N6O5S, charge 1, SMILES C[S+](CC[C@H]([NH3+])C(=O)[O-])C[C@H]1O[C@@H](N2C=NC3=C2N=CN=C3N)[C@H](O)[C@@H]1O
- 8-hydroxybergapten (MNXM489598; seedM:cpd28801)

The same reaction in each source database:
- ModelSEED: S-Adenosyl-L-methionine + 8-hydroxybergapten = S-Adenosyl-homocysteine + H+ + Isopimpinellin

Names: RXN-9329.c

Source identifiers: ModelSEED rxn28483
MetaNetX MNXR178344
